AGRP
Type: protein
Organism: Homo sapiens
Identifier: O00253
Protein name: Agouti-related protein

Targets:
1. AGRP down-regulates the activity of MC1R by binding. PMID 20371771
2. AGRP down-regulates the activity of MC2R by binding. PMID 20371771
3. AGRP down-regulates the activity of MC3R by binding. PMID 20371771, PMID 10318826
4. AGRP down-regulates MC3R by binding. PMID 9311920
5. AGRP down-regulates the activity of MC4R by binding. PMID 10318826, PMID 20371771
6. AGRP down-regulates MC4R by binding. PMID 9311920
7. AGRP down-regulates the activity of MC5R by binding. PMID 20371771